The Autoinducer-2 Exporter (AI-2E) Family (Formerly the PerM Family, TC #9.B.22) (TC 2.A.86)

Transporter Classification Database family. Class 2: Electrochemical Potential-driven Transporters; subclass 2.A: Porters (uniporters, symporters, antiporters). 27 transport systems.

2.A.86.1.1  Putative permease, PerM, of 353 aas and 7 or 8 TMSs.
Example: PerM of E. coli (P0AFI9) [Bacteria and archaea]
Protein: perM (P0AFI9) - Putative permease PerM - Escherichia coli (strain K12) - 7 TMS - Cell membrane / Multi-pass membrane protein
PMIDs: 9205837, 9278503, 16738553
Pfam: PF01594

2.A.86.1.2  Putative permease, YhhT (a member of the PurR purine regulon) with 7 TMSs in a 2 + 1 + 4 TMS arrangement.
Example: YhhT of E. coli (P0AGM0) [Bacteria and archaea]
Protein: yhhT (P0AGM0) - Putative transport protein YhhT - Escherichia coli (strain K12) - 7 TMS - Cell inner membrane / Multi-pass membrane protein
PMIDs: 8041620, 9278503, 16738553, 15919996
Pfam: PF01594

2.A.86.1.3  Putative permease, Yct2, encoded near the cta operon; of 385 aas and 7 or 8 TMSs in a 1 or 2 + 1 + 4 TMS arrangement.
Example: Yct2 of Bacillus firmus (spQ04454) [Bacteria and archaea]
Protein: BpOF4_00890 (Q04454) - Putative transport protein BpOF4_00890 - Alkalihalophilus pseudofirmus (strain ATCC BAA-2126 / JCM 17055 / OF4) (Bacillus pseudofirmus) - 7 TMS
PMIDs: 7678007
Pfam: PF01594

2.A.86.1.4  Autoinducer-2 (AI-2; a furanosyl borate diester) exporter, TqsA (YdgG). It plays a role in biofilm formation (Nobre et al. 2009). Cryo-EM structures of two pentameric autoinducer-2 exporter from E. coli (TqsA (TC# 2.A.86.1.4) and YdiK (TC# 2.A.86.2.1) revealed the probable transport mechanism (Khera et al. 2022). Each of the 5 subunits is believed to be a functional unit, and an elevator-type mechanism has been suggested (Khera et al. 2022).
Example: TqsA of E. coli (POAFS5) [Bacteria]
Substrates: autoinducer-2
Protein: tqsA (P0AFS5) - AI-2 transport protein TqsA - Escherichia coli (strain K12) - 8 TMS - Cell inner membrane / Multi-pass membrane protein
PMIDs: 9097039, 9278503, 16738553, 15919996, 16385049
Pfam: PF01594

2.A.86.1.5  Permease (residues 1-380) fused to an ATP/GTP P-loop NTPase (AAA) superfamily domain (420-658) (Walker B motif; IstB-like)
Example: Fused permease-ATPase protein of Brucella abortus (C9VRY8) [Bacteria]
Protein: C9VRY8 - Permease - Brucella abortus bv. 9 str. C68 - 7 TMS - Membrane / Multi-pass membrane protein
Pfam: PF01594

2.A.86.1.6  Putative aldose-1-epimerase (N-terminus) fusion protein with a 7-8 TMS C-terminal transporter domain. It is a possible aldose transporter.
Example: Aldose-1-epimerase-transporter fusion protein of Micrococcus luteus (D3LPG3) [Bacteria]
Substrates: aldose
Protein: D3LPG3 - Aldose 1-epimerase - Micrococcus luteus SK58 - 8 TMS
Pfam: PF01263, PF01594

2.A.86.1.7  Rv0205 (UFP0118) protein (376 aas, 8 putative TMSs) (may function with a heme uptake transporter) (TC# 2.A.6.5.5)
Example: Rv0205 of Mycobacterium tuberculosis (O53656) [Bacteria]
Substrates: ferroheme b
Protein: MT0215 (O53656) - Putative transport protein MT0215 - Mycobacterium tuberculosis (strain CDC 1551 / Oshkosh) - 9 TMS - Cell membrane / Multi-pass membrane protein
PMIDs: 9634230, 12218036
Pfam: PF01594

2.A.86.1.8  Putative transporter, YueF. Negatively regulates the sigW gene that encode the extra cytoplasmic sigma factor, sigma W, that activates genes which function in detoxification and the production of antimicrobial compounds (Turner and Helmann, 2000). SigW controls genes involved in transport and detoxification.
Example: YueF of Bacillus subtilis (O32095) [Bacteria]
Protein: yueF (O32095) - Putative transport protein YueF - Bacillus subtilis (strain 168) - 8 TMS - Cell membrane / Multi-pass membrane protein
PMIDs: 9384377
Pfam: PF01594

2.A.86.1.9  Sporulation protein, YtvI of 371 aas and 6 - 8 TMSs. It is expressed under sigma E control, and null mutants are defective in spore formation (Eichenberger et al. 2003)). In Clostridium difficile, the orthologous ytvI gene is a virulence gene (Kociolek et al. 2018).
Example: YtvI of Bacillus subtilis [Bacilli]
Protein: ytvI (O34991) - Putative transport protein YtvI - Bacillus subtilis (strain 168) - 6 TMS - Cell membrane / Multi-pass membrane protein

2.A.86.1.10  Uncharacterized protein of 502 aas and 8 TMSs
Example: UP of Galdieria sulphuraria [Red algae]
Protein: Gasu_58720 (M2VTE1) - Uncharacterized protein - Galdieria sulphuraria (Red alga) - 8 TMS

2.A.86.1.11  7 TMS permease which is encoded by a gene adjacent to a spore germination receptor (2.A.3.9.5) and an ABC exporter (TC# 3.A.1.147.2).
Example: Permease of Paenibacillus mucilaginosus [Firmicutes]
Protein: F8FLY5 - Putative uncharacterized protein - Paenibacillus mucilaginosus (strain KNP414) - 7 TMS

2.A.86.1.12  Putative permease of 322 aas and 6 TMSs, HalU (Besse et al. 2015).
Example: HalU of Halobacterium sp. (strain AS7092)
Protein: Q4L1M3 - Permease protein - Halobacterium sp. (strain AS7092) - 6 TMS

2.A.86.1.13  Uncharacterized protein of 361 aas and 7 TMSs in a 2 + 5 TMS arrangement.
Example: UP of Entamoeba histolytica
Protein: C4M2P5 - Uncharacterized protein - Entamoeba histolytica - 7 TMS

2.A.86.1.14  The sodium-lithium/proton antiporter; Na+ or Li+/H+ antiporter, UPF0118 or YtvI of 352 aas and 7 TMSs (Dong et al. 2017).
Example: Na+ or Li+/H+ antiporter of Halobacillus andaensis
Substrates: lithium(1+), sodium(1+), hydron
Protein: ARH13824 - ARH13824.1 UPF0118 family protein - Halobacillus andaensis - 7 TMS

2.A.86.1.15  YtvI putative porter, of 363 aas and 8-10 TMSs in a 3 + 1, 2 or 3 + 3 + 1 arrangement. It is involved in virulence (Kociolek et al. 2018).
Example: YtvI of Peptoclostridium difficile (Clostridium difficile)
Protein: Q188A3 - Putative sporulation integral membrane protein - Peptoclostridium difficile (strain 630) - 10 TMS

2.A.86.1.16  Uncharacterized protein of 373 aas and 8 TMSs. Its gene is adjacent to an OmpA-like porin, so these two proteins may function together to export a substrate across both membranes in this diderm firmicute. The gene on the other side of the gene for this porter is an M4 peptidase, PepSY with a single N-terminal TMS, so it may be a periplasmic or outer membrane associated enzyme (Poppleton et al. 2017).
Example: UP of Veillonella parvula
Protein: ACZ24152.1 - protein of unknown function UPF0118 - Veillonella parvula DSM 2008 - 8 TMS

2.A.86.2.1  Purine regulon gene product, YdiK (under PurR control (Ravcheev et al., 2002)) YdiK is of 370 aas with 7 or 8 TMSs. Cryo-EM structures of two pentameric autoinducer-2 exporter from E. coli (TqsA (TC# 2.A.86.1.4) and YdiK (TC# 2.A.86.2.1)) revealed the probable transport mechanism (Khera et al. 2022). Each of the 5 subunits is believed to be a functional unit, and an elevator-type mechanism has been proposed (Khera et al. 2022)..
Example: YdiK of E. coli (B1LE48) [Bacteria]
Protein: B1LE48 - Inner membrane protein YdiK - Escherichia coli (strain SMS-3-5 / SECEC) - 10 TMS
PMIDs: 18708504
Pfam: PF01594

2.A.86.2.2  AI-2E homologue of 395 aas and 7 TMSs in a 2 + 1 + 3 + 1 TMS arrangement.
Example: AI-2E homologue of Myxococcus xanthus [Proteobacteria]
Substrates: autoinducer-2
Protein: MXAN_RS07685 (Q1DBZ0) - Putative membrane protein - Myxococcus xanthus (strain DK 1622) - 7 TMS

2.A.86.2.3  Putative transporter
Example: Putative transporter of Natronomonas pharaonis [Archaea]
Protein: Q3IS50 - Predicted transporter (Predicted permease) - Natronomonas pharaonis (strain DSM 2160 / ATCC 35678) - 7 TMS

2.A.86.3.1  Protein belonging to family UPF0118, NhaM, of 384 aas and 3 or 4 N-terrminal TMSs. Members of this family were functionally characterized as Na+, Li+, K+/H+ anitiporters by Shao et al. 2020, but the family was first identified by Dong et al. 2017. Shao et al. 2020 showed that a small region of 104 aas and 3 TMSs was sufficient for antiport activity following oligomerization. The N-terminal hydrophobic domain is the only one showing homology with other members of the family.
Example: NhaM of Rhodopirellula maiorica
Substrates: lithium(1+), sodium(1+), potassium(1+), hydron
Protein: M5RNE9 - Protein belonging to Uncharacterized protein family UPF0118 - Rhodopirellula maiorica SM1 - 1 TMS - Membrane / Multi-pass membrane protein

2.A.86.3.2  AI-2E transporter of 624 aas and ~8 TMSs in a 2 + 1 + 4 or 5 TMS arrangement, followed by a 220 residue C-terminal hydrophilic extension.
Example: Transporter of Pseudacidobacterium ailaaui (wood decay metagenome)
Protein: MBX6360828.1 - MAG: AI-2E family transporter - Pseudacidobacterium ailaaui - 7 TMS

2.A.86.3.3  AI-2E family protein of 719 aas and 7 or 8 TMSs in a 2 or 3 + 1 + 4 TMS arrangement.
Example: AI-2E protein of Methyloligella halotolerans
Protein: WP_069094398.1 - AI-2E family transporter - Methyloligella halotolerans - 7 TMS

2.A.86.4.1  TMEM245 protein of 879 aas and ~ 15 - 17 TMSs in a 1 or 2 + 4 + 2 + 1 + 1 or 2 + 4 TMS arrangement. Possibly there last 5 or 6 TMSs are homologous to and a repeat of the first 5 or 6 TMSs with 2 or 3 TMSs in the middle of the protein.
Example: TMEM245 of Homo sapiens
Protein: TMEM245 (Q9H330) - Transmembrane protein 245 - Homo sapiens (Human) - 15 TMS - Membrane / Multi-pass membrane protein

2.A.86.4.2  Uncharacterized protein of 627 aas and possibly 12 TMSs in a 6 + 6 TMS arrangement.
Example: UP of Arctium lappa (great burdock)
Protein: KAI3769124.1 - hypothetical protein L6452_00224 - Arctium lappa - 10 TMS

2.A.86.4.3  TMEM245 of 1189 aas and ~ 13 TMSs in an apparent 3 + 2 + 2 + 2 + 6 (2 + 4) TMS arrangement.
Example: TMEM245 of Micractinium conductrix
Protein: PSC71018.1 - transmembrane 245-like - Micractinium conductrix - 9 TMS

2.A.86.4.4  TMEM245 of 446 aas and 8 TMSs in an apparent 2 + 4 + 1 + 1 TMS arrangement.
Example: TMEM245 protein of Elysia marginata
Protein: GFS24270.1 - transmembrane protein 245 - Elysia marginata - 8 TMS

2.A.86.4.5  Uncharacterized protein of 1096 aas and 12 or 13 TMSs in a 2 + 4 + 6 or 7 TMS arrangement.
Example: UP of Plasmodium falciparum
Protein: PF3D7_0614900 (C6KSZ0) - Uncharacterized protein - Plasmodium falciparum (isolate 3D7) - 9 TMS - Membrane / Multi-pass membrane protein